foxn4 (ZFIN:ZDB-GENE-990415-277)
GO-CAM causal activity model. Organism: Danio rerio.

Annotated activities:
- foxn4 has DNA-binding transcription factor activity [direct assay: PMID 18347092]
- foxn4 acts causally upstream of or within positive regulation of DNA-templated transcription [direct assay: PMID 18347092]
- foxn4 acts causally upstream of or within atrioventricular canal development [genetic interaction: PMID 27343557]
- foxn4 acts causally upstream of or within regulation of heart contraction [mutant phenotype: PMID 9007249]
- foxn4 acts causally upstream of or within heart valve development [mutant phenotype: PMID 27343557]
- foxn4 has sequence-specific DNA binding [direct assay: PMID 18347092]